Schematic representation of the supply of precursors for the anthocyanin biosynthetic pathway
Proteomics and SSH Analyses of ALA-Promoted Fruit Coloration and Evidence for the Involvement of a MADS-Box Gene, MdMADS1. Xinxin Feng, et al. Front Plant Sci. 2016;7:1615. PMC5098116, F7

Schematic representation of the supply of precursors for the anthocyanin biosynthetic pathway. The formation of two reaction substrates in anthocyanin biosynthesis, malonyl-CoA and 4-coumaroyl-CoA, were linked to glycolysis, pentose phosphate pathway, shikimate pathway, and fatty acid metabolism. Enzymes identified by proteomics (marked with a dotted square) or SSH (marked with a dotted circle) were shown in bold uppercase letters (AccD, acetyl-CoA carboxyltransferase, β subunit; PFP, pyrophosphate: fructose 6-phosphate 1- phosphotransferase; PFK, 6-phosphofructokinase; FBA, fructose-bisphosphate aldolase; GAPDH, glyceraldehyde-3-phosphate dehydrogenase; ENO, enolase; PK: pyruvate kinase; PPDK: pyruvate phosphate dikinase; PDHB, pyruvate dehydrogenase E1 subunit β; TAL: transaldolase).
